MNXR162082: Phospholipid: diacylglycerol acyltransferase (16:0/16:0/16:0)

Reaction: 1-22:6(4Z,7Z,10Z,13Z,16Z,19Z)-2-lysophosphatidylcholine + Triacylglycerol (16:0/16:0/16:0) = Phosphatidylcholine(22:6(4Z,7Z,10Z,13Z,16Z,19Z)/16:0) + 1,2-dihexadecanoyl-sn-glycerol
Not balanced or not checked.
Compounds:
- 1-22:6(4Z,7Z,10Z,13Z,16Z,19Z)-2-lysophosphatidylcholine (MNXM1091655; biggM:1agpc226)
- Triacylglycerol (16:0/16:0/16:0) (MNXM1094173; biggM:tag160160160)
- Phosphatidylcholine(22:6(4Z,7Z,10Z,13Z,16Z,19Z)/16:0) (MNXM1093810; biggM:pc226n3160)
- 1,2-dihexadecanoyl-sn-glycerol (MNXM3132; chebi:82929), C35H68O5, charge 0, SMILES CCCCCCCCCCCCCCCC(=O)OC[C@H](CO)OC(=O)CCCCCCCCCCCCCCC

The same reaction in each source database:
- BiGG PLDAGAT_PALM_PALM_PALM_PC_7_c (Phospholipid: diacylglycerol acyltransferase (16:0/16:0/16:0)): 1-22:6(4Z,7Z,10Z,13Z,16Z,19Z)-2-lysophosphatidylcholine + Triacylglycerol (16:0/16:0/16:0) = 1,2-Diacyl-sn-glycerol (dihexadecanoyl, n-C16:0) + Phosphatidylcholine(22:6(4Z,7Z,10Z,13Z,16Z,19Z)/16:0)
